Tsc1: innate immunity interactions
Curated in InnateDB. Organism: Mus musculus.

Complex of 3 interactors (physical association). coimmunoprecipitation, fibroblast, embryonic fibroblast cell line, PMID 17658474
EZR interacts with Tsc1 (physical association). two hybrid, PMID 10806479
MSN interacts with Tsc1 (physical association). two hybrid, PMID 10806479
RDX interacts with Tsc1 (physical association). two hybrid, PMID 10806479
Rb1cc1 interacts with Tsc1 (physical association). coimmunoprecipitation, embryonic fibroblast cell line, PMID 16043512
Rictor interacts with Tsc1 (physical association). coimmunoprecipitation, embryonic fibroblast cell line, PMID 18411301
Tsc1 interacts with Ngfrap1 (physical association). coimmunoprecipitation, brain, PMID 17355907; affinity chromatography technology, PMID 17355907
Tsc2 interacts with Tsc1 (physical association). coimmunoprecipitation, embryonic fibroblast cell line, PMID 18411301; coimmunoprecipitation, brain, PMID 17355907; affinity chromatography technology, brain, PMID 14561707; coimmunoprecipitation, skeletal muscle myoblast, myoblast cell line, PMID 16760336; affinity chromatography technology, PMID 17658474; affinity chromatography technology, PMID 11290735; affinity chromatography technology, PMID 17355907